ELL2: innate immunity interactions
Curated in InnateDB. Organism: Homo sapiens.

ELL2 interacts with BCL6 (physical association; ELL2 dna). chromatin immunoprecipitation assay, germinal center B cell, tonsil, PMID 19965633
ELL2 interacts with IRF4 (physical association; ELL2 dna). chromatin immunoprecipitation assays, B cell, myeloma cell line, PMID 18568025